Pathway: 7-cyano-7-deazaguanine biosynthesis
Organism: Campylobacter fetus subsp. fetus (strain 82-40)

Class: Purine metabolism

Member: 7-cyano-7-deazaguanine synthase, gene queC (CFF8240_0104), UniProt A0RM81, EC 6.3.4.20
  7-carboxy-7-carbaguanine + NH4(+) + 2 ATP => 7-cyano-7-carbaguanine + 2 AMP + 2 diphosphate + 2 H(+) [RHEA:27982]
  7-carboxy-7-carbaguanine + ATP + H(+) => 7-carboxyadenylyl-7-carbaguanine + diphosphate [RHEA:85175]
  7-carboxyadenylyl-7-carbaguanine + NH4(+) => 7-amido-7-carbaguanine + AMP + 2 H(+) [RHEA:85179]
  7-amido-7-carbaguanine + ATP => 7-iminomethyladenylyl-7-carbaguanine + diphosphate [RHEA:85183]
  7-iminomethyladenylyl-7-carbaguanine => 7-cyano-7-carbaguanine + AMP + H(+) [RHEA:85187]
  Cofactors: Zn(2+)
  Function: Catalyzes the ATP-dependent conversion of 7-carboxy-7-deazaguanine (CDG) to 7-cyano-7-deazaguanine (preQ(0)).
  Evidence for the pathway: by sequence model
